PTGIR-RAB11A complex
Homo sapiens, CORUM

In general, desensitization of GPCRs serves to sequester the receptor from the plasma membrane through internalization followed by recycling back to the membrane for further signalling or targeting it to the lysosomes for degradation. In the case of the prostacyclin receptor (hIP), it undergoes agonist-induced internalization through a Rab5a-dependent mechanism with subsequent recycling on Rab11-positive slow-recycling endosomes found to occur through a mechanism involving a direct interaction between the C-tail domain of the hIP with Rab11a (PMID: 28739266).

Functions: receptor recycling; GTPase activity; G protein-coupled receptor signaling pathway; adenylate cyclase-activating G protein-coupled receptor signaling pathway; prostacyclin receptor activity
Drugs: Cicaprost is a selective prostacyclin receptor (hIP) agonist. The cicaprost-induced increase in the interaction between hIP and Rab11a has been shown to be maximal at 2 h post-cicaprost treatment, and coincides with the time of maximal agonist-induced internalization of the hIP (PMID: 28739266).
Cell line: HEK 293 cells
Purification: coimmunoprecipitation
Reference: PMID 28739266

Subunits (2):
- PTGIR (prostaglandin I2 receptor): Prostacyclin receptor
- RAB11A (RAB11A, member RAS oncogene family): Ras-related protein Rab-11A
